Organism: Shigella flexneri

Member: 5,10-methylenetetrahydrofolate reductase, gene metF (SF4019), UniProt P0AEZ2, EC 1.5.1.54
  (6R)-5,10-methylene-5,6,7,8-tetrahydrofolate + NADH + H(+) => (6S)-5-methyl-5,6,7,8-tetrahydrofolate + NAD(+) [RHEA:19821]
  Cofactors: FAD
  Function: Catalyzes the NADH-dependent reduction of 5,10-methylenetetrahydrofolate to 5-methyltetrahydrofolate. Is required to provide the methyl group necessary for methionine synthetase to convert homocysteine to methionine; the methyl group is given by 5-methyltetrahydrofolate.
  Evidence for the pathway: by similarity

Sub-pathway: L-homoserine from L-aspartate
Step 2 of 3: Aspartate-semialdehyde dehydrogenase, gene asd (SF3456), UniProt P0A9R1, EC 1.2.1.11
  L-aspartate 4-semialdehyde + phosphate + NADP(+) = 4-phospho-L-aspartate + NADPH + H(+) [RHEA:24284]
  Function: Catalyzes the NADPH-dependent formation of L-aspartate-semialdehyde (L-ASA) by the reductive dephosphorylation of L-aspartyl-4-phosphate.
  Evidence for the pathway: by sequence model

Sub-pathway: L-methionine from L-homocysteine (MetE route)
Step 1 of 1: 5-methyltetrahydropteroyltriglutamate--homocysteine methyltransferase, gene metE (SF3907), UniProt Q83IW0, EC 2.1.1.14
  5-methyltetrahydropteroyltri-L-glutamate + L-homocysteine = tetrahydropteroyltri-L-glutamate + L-methionine [RHEA:21196]
  Cofactors: Zn(2+)
  Evidence for the pathway: by sequence model

Pathway: L-methionine biosynthesis via de novo pathway (amino-acid biosynthesis) in Shigella flexneri.
